Fatty acid biosynthesis in Saccharomyces cerevisiae S288C
Subsystem of Smallbone2013 - Yeast metabolic model with linlog rate law (BioModels BIOMD0000000471), a genome-scale metabolic model of Saccharomyces cerevisiae S288C. It holds 1 reaction.
The model assigns no subsystems; reactions are grouped by the KEGG pathway of their KEGG reaction, so a group may be only a fragment of its pathway.

- acetyl-CoA + ATP + bicarbonate <-> ADP + malonyl-CoA + phosphate in the cell. acetyl-Coa carboxylase, no gene assigned.